CREBZF: innate immunity interactions
Curated in InnateDB. Organism: Homo sapiens.

- ACYP2 interacts with CREBZF (physical association). two hybrid, PMID 25416956